MNXR166987: botryococcene C-methyltransferase

Reaction: S-adenosyl-L-homocysteine (MNXM1102167) + 3-methyl-1,2-didehydro-2,3-dihydrobotryococcene (MNXM1104157) + H(+) (MNXM1) = S-adenosyl-L-methionine (MNXM1363767) + C30 botryococcene (MNXM730979)
Mass and charge balanced.
Compounds:
- S-adenosyl-L-homocysteine (MNXM1102167; chebi:57856), C14H20N6O5S, charge 0, SMILES NC1=NC=NC2=C1N=CN2[C@@H]1O[C@H](CSCC[C@H]([NH3+])C(=O)[O-])[C@@H](O)[C@H]1O
- 3-methyl-1,2-didehydro-2,3-dihydrobotryococcene (MNXM1104157; chebi:70863), C31H52, charge 0, SMILES C=C[C@@](C)(/C=C/[C@H](C)CC/C=C(\C)CCC=C(C)C)CC/C=C(\C)CCC(C)C(=C)C
- H(+) (MNXM1; mnx:PROTON), H, charge 1, SMILES [H+]
- S-adenosyl-L-methionine (MNXM1363767; chebi:59789), C15H23N6O5S, charge 1, SMILES C[S+](CC[C@H]([NH3+])C(=O)[O-])C[C@H]1O[C@@H](N2C=NC3=C2N=CN=C3N)[C@H](O)[C@@H]1O
- C30 botryococcene (MNXM730979; chebi:70786), C30H50, charge 0, SMILES C=C[C@@](C)(/C=C/[C@H](C)CC/C=C(\C)CCC=C(C)C)CC/C=C(\C)CCC=C(C)C
EC numbers: 2.1.1.263 (botryococcene C-methyltransferase)

The same reaction in each source database:
- KEGG R10197: S-Adenosyl-L-methionine + C30 Botryococcene <=> S-Adenosyl-L-homocysteine + 20-Methyl-21,22-didehydro-20,21-dihydrobotryococcene
- MetaCyc RXN-14258: S-adenosyl-L-methionine + C30 botryococcene => isoshowacene + S-adenosyl-L-homocysteine + H+
- Rhea 34659: C30 botryococcene + S-adenosyl-L-methionine = 3-methyl-1,2-didehydro-2,3-dihydrobotryococcene + S-adenosyl-L-homocysteine + H(+)
- ModelSEED rxn40074: S-Adenosyl-L-methionine + C30 Botryococcene = S-Adenosyl-homocysteine + H+ + 20-Methyl-21,22-didehydro-20,21-dihydrobotryococcene
- ModelSEED rxn44591: S-Adenosyl-L-methionine + C30 botryococcene = S-Adenosyl-homocysteine + H+ + 20-methyl-21,22-didehydro-20,21-dihydrobotryococcene
